4-Hydroxy-4-(4-hydroxyphenyl)-butan-2-one
KEGG compound C22572

Properties
  Formula: C10H12O3
  Exact mass: 180.0786
  Mol weight: 180.20

Reactions
  5-Hydroxy-5-(4-hydroxyphenyl)-3-oxopentanoate <=> 4-Hydroxy-4-(4-hydroxyphenyl)-butan-2-one + CO2 (R13078)
  4-Hydroxy-4-(4-hydroxyphenyl)-butan-2-one <=> 4-Hydroxycinnamoylmethane + H2O (R13079)

Pathways
  Degradation of flavonoids (map00946)

Cross-references
  PubChem: 497619931
